Release of G Proteins leads to Inhibition of N-type Ca ion channels
Key event relationship 1568, AOP-Wiki
Upstream event: Release of G Proteins
Downstream event: Inhibition of N-type Ca ion channels

Part of:
- Mu Opioid Receptor Agonism leading to Analgesia via Ca Channel Inhibition (AOP 234)
- Serotonin 1A Receptor Agonism leading to Anti-depressant Activity via Ca Channel Inhibition (AOP 236)